# SCYL1 (SCY1 like pseudokinase 1)

Organism: Homo sapiens
Source: OmniPath curated transcription factor targets

Targets, with the resources that list them (1):
- POU2F3 (POU class 2 homeobox 3): KEGG
